estrone 3-sulfate(in) + ATP + H2O = estrone 3-sulfate(out) + ADP + phosphate + H(+)
Rhea reaction RHEA:61348

Left side:
- estrone 3-sulfate [estrone 3-sulfate(1−)] (inside): CHEBI:60050; formula C18H21O5S, charge -1; SMILES C[C@]12CC[C@@H]3c4ccc(OS(=O)(=O)[O-])cc4CC[C@H]3[C@@H]1CCC2=O
- ATP [ATP(4−)]: CHEBI:30616; formula C10H12N5O13P3, charge -4; SMILES Nc1ncnc2c1ncn2[C@@H]1O[C@H](COP(=O)([O-])OP(=O)([O-])OP(=O)([O-])[O-])[C@@H](O)[C@H]1O
- H2O [water]: CHEBI:15377; formula H2O, charge 0; SMILES O
Right side:
- estrone 3-sulfate [estrone 3-sulfate(1−)] (outside): CHEBI:60050; formula C18H21O5S, charge -1; SMILES C[C@]12CC[C@@H]3c4ccc(OS(=O)(=O)[O-])cc4CC[C@H]3[C@@H]1CCC2=O
- ADP [ADP(3−)]: CHEBI:456216; formula C10H12N5O10P2, charge -3; SMILES Nc1ncnc2c1ncn2[C@@H]1O[C@H](COP(=O)([O-])OP(=O)([O-])[O-])[C@@H](O)[C@H]1O
- phosphate [hydrogenphosphate]: CHEBI:43474; formula HO4P, charge -2; SMILES O=P([O-])([O-])O
- H(+) [hydron]: CHEBI:15378; formula H, charge 1; SMILES [H+]
Reaction SMILES (left to right): [H][C@@]12CCC3=C(C=CC(OS(=O)(=O)[O-])=C3)[C@@]1([H])CC[C@]1(C)C(=O)CC[C@@]21[H].NC1=NC=NC2=C1N=CN2[C@@H]1O[C@H](COP(=O)([O-])OP(=O)([O-])OP(=O)([O-])[O-])[C@@H](O)[C@H]1O.[H]O[H]>>[H][C@@]12CCC3=C(C=CC(OS(=O)(=O)[O-])=C3)[C@@]1([H])CC[C@]1(C)C(=O)CC[C@@]21[H].NC1=NC=NC2=C1N=CN2[C@@H]1O[C@H](COP(=O)([O-])OP(=O)([O-])[O-])[C@@H](O)[C@H]1O.O=P([O-])([O-])O.[H+]
Status: approved, transport across a membrane, chemically balanced.

Enzymes curated in Swiss-Prot (7 proteins, 6 organisms):
- Homo sapiens (Human): ABCC11, ATP-binding cassette sub-family C member 11 (Q96J66; physiological direction left-to-right; experimental; PMID:16359813, PMID:25896536); ABCG2, Broad substrate specificity ATP-binding cassette transporter ABCG2 (Q9UNQ0; physiological direction left-to-right; experimental; PMID:12682043, PMID:28554189, PMID:29175180, PMID:30405239)
- Bos taurus (Bovine): ABCG2, Broad substrate specificity ATP-binding cassette transporter ABCG2 (Q4GZT4; physiological direction left-to-right; by similarity)
- Macaca mulatta (Rhesus macaque): ABCG2, Broad substrate specificity ATP-binding cassette transporter ABCG2 (Q5MB13; physiological direction left-to-right; by similarity)
- Mus musculus (Mouse): Abcg2, Broad substrate specificity ATP-binding cassette transporter ABCG2 (Q7TMS5; physiological direction left-to-right; by similarity)
- Rattus norvegicus (Rat): Abcg2, Broad substrate specificity ATP-binding cassette transporter ABCG2 (Q80W57; physiological direction left-to-right; by similarity)
- Sus scrofa (Pig): ABCG2, Broad substrate specificity ATP-binding cassette transporter ABCG2 (Q8MIB3; physiological direction left-to-right; by similarity)

Literature: PMID:12682043, PMID:29175180
